RHEA:43272: a ganglioside GD3 + UDP-N-acetyl-alpha-D-galactosamine = a ganglioside GD2 + UDP + H(+)

Left side:
- a ganglioside GD3 [α-N-acetylneuraminyl-(2→8)-α-N-acetylneuraminyl-(2→3)-β-D-galactosyl-(1→4)-β-D-glucosyl-(1↔1)-ceramide(2−)]: CHEBI:79214; formula C38H59N3O29R2, charge -2; SMILES *C(=O)N[C@@H](CO[C@@H]1O[C@H](CO)[C@@H](O[C@@H]2O[C@H](CO)[C@H](O)[C@H](O[C@]3(C(=O)[O-])C[C@H](O)[C@@H](NC(C)=O)[C@H]([C@H](O)[C@@H](CO)O[C@]4(C(=O)[O-])C[C@H](O)[C@@H](NC(C)=O)[C@H]([C@H](O)[C@H](O)CO)O4)O3)[C@H]2O)[C@H](O)[C@H]1O)[C@@H](*)O
- UDP-N-acetyl-alpha-D-galactosamine [UDP-N-acetyl-α-D-galactosamine(2−)]: CHEBI:67138; formula C17H25N3O17P2, charge -2; SMILES CC(=O)N[C@H]1[C@@H](OP(=O)([O-])OP(=O)([O-])OC[C@H]2O[C@@H](n3ccc(=O)[nH]c3=O)[C@H](O)[C@@H]2O)O[C@H](CO)[C@H](O)[C@@H]1O
Right side:
- a ganglioside GD2 [N-acetyl-β-D-galactosaminyl-(1→4)-[α-N-acetylneuraminyl-(2→8)-α-N-acetylneuraminyl-(2→3)]-β-D-galactosyl-(1→4)-β-D-glucosyl-(1↔1)-ceramide(2−)]: CHEBI:79220; formula C46H72N4O34R2, charge -2; SMILES *C(=O)N[C@@H](CO[C@@H]1O[C@H](CO)[C@@H](O[C@@H]2O[C@H](CO)[C@H](O[C@@H]3O[C@H](CO)[C@H](O)[C@H](O)[C@H]3NC(C)=O)[C@H](O[C@]3(C(=O)[O-])C[C@H](O)[C@@H](NC(C)=O)[C@H]([C@H](O)[C@@H](CO)O[C@]4(C(=O)[O-])C[C@H](O)[C@@H](NC(C)=O)[C@H]([C@H](O)[C@H](O)CO)O4)O3)[C@H]2O)[C@H](O)[C@H]1O)[C@@H](*)O
- UDP [UDP(3−)]: CHEBI:58223; formula C9H11N2O12P2, charge -3; SMILES O=c1ccn([C@@H]2O[C@H](COP(=O)([O-])OP(=O)([O-])[O-])[C@@H](O)[C@H]2O)c(=O)[nH]1
- H(+) [hydron]: CHEBI:15378; formula H, charge 1; SMILES [H+]
Reaction SMILES (left to right): *C(=O)N[C@@H](CO[C@@H]1O[C@H](CO)[C@@H](O[C@@H]2O[C@H](CO)[C@H](O)[C@H](O[C@]3(C(=O)[O-])C[C@H](O)[C@@H](NC(C)=O)[C@]([H])([C@H](O)[C@@H](CO)O[C@]4(C(=O)[O-])C[C@H](O)[C@@H](NC(C)=O)[C@]([H])([C@H](O)[C@H](O)CO)O4)O3)[C@H]2O)[C@H](O)[C@H]1O)[C@@H](*)O.CC(=O)N[C@H]1[C@@H](OP(=O)([O-])OP(=O)([O-])OC[C@H]2O[C@@H](N3C=CC(=O)NC3=O)[C@H](O)[C@@H]2O)O[C@H](CO)[C@H](O)[C@@H]1O>>*C(=O)N[C@@H](CO[C@@H]1O[C@H](CO)[C@@H](O[C@@H]2O[C@H](CO)[C@H](O[C@@H]3O[C@H](CO)[C@H](O)[C@H](O)[C@H]3NC(C)=O)[C@H](O[C@]3(C(=O)[O-])C[C@H](O)[C@@H](NC(C)=O)[C@]([H])([C@H](O)[C@@H](CO)O[C@]4(C(=O)[O-])C[C@H](O)[C@@H](NC(C)=O)[C@]([H])([C@H](O)[C@H](O)CO)O4)O3)[C@H]2O)[C@H](O)[C@H]1O)[C@@H](*)O.O=C1C=CN([C@@H]2O[C@H](COP(=O)([O-])OP(=O)([O-])[O-])[C@@H](O)[C@H]2O)C(=O)N1.[H+]
Status: approved, chemically balanced.
General form of 1 reaction(s):
- a ganglioside GD3 (d18:1(4E)) + UDP-N-acetyl-alpha-D-galactosamine = a ganglioside GD2 (d18:1(4E)) + UDP + H(+) (RHEA:41816)

Enzymes curated in Swiss-Prot (3 proteins, 3 organisms):
- Homo sapiens (Human): B4GALNT1, Beta-1,4 N-acetylgalactosaminyltransferase 1 (Q00973; physiological direction left-to-right; experimental; PMID:7487055, PMID:7890749)
- Rattus norvegicus (Rat): B4galnt1, Beta-1,4 N-acetylgalactosaminyltransferase 1 (Q10468; physiological direction left-to-right; experimental; PMID:7980468)
- Mus musculus (Mouse): B4galnt1, Beta-1,4 N-acetylgalactosaminyltransferase 1 (Q09200; physiological direction left-to-right; by similarity)

Literature: PMID:7487055, PMID:7980468
